NADH repair (eukaryotes)

Source: MetaCyc pathway diagram

Identifier: PWY-6938

Processes:
1. H2O + NADH => (R)-NADHX
   catalysed by: GAPDH
2. (R)-NADHX => (S)-NADHX
   catalysed by: NADHX epimerase; AI-BP (needs or is activated by K+, ammonium); YjeF
3. H2O + NADH => (S)-NADHX
   catalysed by: GAPDH
4. ATP + (S)-NADHX => NADH + ADP + H+ + phosphate
   catalysed by: ATP-dependent NAD(P)H-hydrate dehydratase
